Complex: AMPK complex, alpha1-beta1-gamma3 variant
Organism: Homo sapiens
Complex Portal accession: CPX-5842
Also called: AMPK complex; AMP-activated protein kinase complex
Assembly: Heterotrimer

Energy sensor serine/threonine kinase that plays a key role in regulating cellular energy metabolism. Energy stress manifests as a drop in the ratio of adenosine triphosphate (ATP) to AMP/ADP, which activates AMPK's kinase activity, allowing it to upregulate ATP-generating catabolic pathways and to reduce energy-consuming catabolic pathways and cellular programs: inhibits protein, carbohydrate and lipid biosynthesis, as well as cell growth and proliferation. AMPK acts via direct phosphorylation of metabolic enzymes, and by longer-term effects via phosphorylation of transcription regulators.

Properties: Heterotrimer consisting of a catalytic alpha-subunit (PRKAA1 or PRKAA2), a scaffolding beta-subunit (PRKAB1 or PRKAB2) and a regulatory gamma-subunit (PRKAG1, PRKAG2 or PRKAG3) subunits. The beta scaffolding subunit mediates AMPK assembly by bridging alpha and gamma subunits. Alterations in AMP/ATP ratio are sensed by the gamma subunit through four cystathionine beta-synthase (CBS) motifs forming three AMP binding sites, two of which are exchangeable with ATP. The alpha catalytic subunit contains an N-terminal Ser/Thr kinase domain (KD), a putative autoinhibitory domain (AID) and a C-terminal region required for beta subunit binding. AMPK is activated (approximately 1000-fold) via phosphorylation of a conserved threonine in the activation loop of the KD by upstream protein kinases. Binding of AMP to the non-catalytic gamma subunit results in allosteric activation, inducing phosphorylation on Thr-183 of the alpha subunit.

Gene Ontology: AMP-activated protein kinase activity (GO:0004679); ATP binding (GO:0005524); nucleotide-activated protein kinase complex (GO:0031588); AMP binding (GO:0016208)

Components:
1. PRKAA1 (5'-AMP-activated protein kinase catalytic subunit alpha-1, UniProt Q13131), 1 copy
2. PRKAG3 (5'-AMP-activated protein kinase subunit gamma-3, UniProt Q9UGI9), 1 copy
3. PRKAB1 (5'-AMP-activated protein kinase subunit beta-1, UniProt Q9Y478), 1 copy

EC: 2.7.11.1
Rhea reactions: RHEA:46608
Reactome: R-HSA-6805467, R-HSA-380961
ChEMBL targets: CHEMBL3038452
hu.MAP: huMAP3_01652.1
Evidence: biological system reconstruction evidence based on paralogy evidence used in manual assertion (ECO:0005546)
References: PMID 25412657, PMID 30423971